# Imipramine hydrochloride
KEGG compound C07982

Properties
- Formula: C19H24N2. HCl
- Exact mass: 316.1706
- Mol weight: 316.87

Comment
- Same as: D00815

Cross-references
- CAS: 113-52-0
- PubChem: 10183
- ChEBI: 5882
- NIKKAJI: J243.988C
